Pathway figure: Signal transduction pathways for the Al+ADAl3–4 vs
Paper: Pseudomonas sp. Strain ADAl3–4 Enhances Aluminum Tolerance in Alfalfa (Medicago sativa). Yiming Zhang, et al. Int J Mol Sci. 2025 May;26(10). PMC12111897, F6
Text mining of the figure suggests these Homo sapiens genes: MKS1, BAK1, RTE1, EBF1, EBF2, NPR1, TF, BIN2

Caption: Signal transduction pathways for the Al+ADAl3–4 vs. Al–CK comparison. (A,B) Differentially expressed genes (DEGs) enriched in the MAPK signaling pathway (ko04146, (A)) and plant hormone signal transduction pathway (ko04075, (B)). The circles and frames with a red background, upregulated genes; with a green background, downregulated genes; and with a blue background, both up- and downregulated genes in the same family. The overlapping part of the two pathways are enclosed by both red and green frames. (C) RT–qPCR validation of the indicated genes. There are three technical replicates per experiment, and three independent experiments per sample. * p < 0.05; ** p < 0.01; *** p < 0.001. Student’s t-test. Abbreviations: FLS2, Flagellin Sensitive 2; BAK1, BRI1-Associated receptor Kinase 1; PR1, pathogenesis-related protein1; ACS6, 1–aminocyclopropane–1–carboxylate synthase 6; RNA1, RAS-related nuclear protein 1; ChlB, Calmodulin-binding protein B; MYC2, MYC transcription factor 2; PYR/PYL, Pyrabactin Resistance 1/PYR1-like receptors; NPR1, Nonexpressor of Pathogenesis-Related Genes 1; TGA, TGACG motif-binding protein; SAUR, Small Auxin–Up RNA; GID1, Gibberellin-Responsive D1 protein; JAZ, Jasmonate ZIM-domain protein; DELLA, DELLA domain protein; BSK, Brassinosteroid Signaling Kinase; BIN2, Brassinosteroid Insensitive 2
